folate transformations III (E. coli)

Source: MetaCyc pathway diagram

Processes:
1. NADH + H+ + a 5,10-methylenetetrahydrofolate => a 5-methyltetrahydrofolate + NAD+
   catalysed by: 5,10-methylenetetrahydrofolate reductase; MetF
2. a 5-methyltetrahydrofolate + L-homocysteine => a tetrahydrofolate + met
   catalysed by: methionine synthase; MetH (needs or is activated by methylcobalamin, Zn2+) (inhibited by tetrahydropteroyl mono-L-glutamate, met); MetE; MetH
3. a 5,10-methylenetetrahydrofolate + dUMP => dTMP + a 7,8-dihydrofolate
   catalysed by: ThyA (inhibited by F-dUMP, 1843U89); dihydrofolate reductase/thymidylate synthase; TS; ThyA (needs or is activated by 2-mercaptoethanol, Mg2+) (inhibited by (-)5,10-methylene-5,6,7,8-tetrahydrofolate); thymidylate synthase; dihydrofolate reductase / thymidylate synthase
4. NADPH + H+ + a 7,8-dihydrofolate => NADP+ + a tetrahydrofolate
   catalysed by: FolM (inhibited by methotrexate); FolA (inhibited by 2,4-diamino-6-ethyl-5,3'-(2-trifluoromethyl-4-sulphonamidophenoxy)prop-1'-yloxypyrimidine, Cs+, 2,4-diamino-6-ethyl-5,3'-(2-trifluoromethylphenoxy)prop-1'-yloxypyrimidine, 1,4-bis-{[N-(1-imino-1-guanidino-methyl)]sulfanylmethyl}-3,6-dimethyl-benzene, Ca2+, spermine, 2,4-diamino-6-ethyl-5,3'-(2-cyclohexylphenoxy)prop-1'-yloxypyrimidine, ethylenediamine, 5-[[4-methoxy-3-(phenylmethoxy)phenyl]methyl]-2,4-pyrimidinediamine, Mg2+, K+, Rb+, 2,4-diamino-6-methyl-5,3'-(3-trifluoromethylphenoxy)prop-1'-yloxypyrimidine, 1-(p-butylphenyl)-2,2-dimethyl-4,6-diamino-1,2-dihydro-s-triazine, cadaverine, trimethoprim, 2,4-diamino-6-methyl-5,3'-(3-nitrophenoxy)prop-1'-yloxypyrimidine, 2,4-diamino-6-methyl-5,3'-(2-trifluoromethylphenoxy)prop-1'-yloxypyrimidine, Na+, methotrexate, spermidine, Ba2+, pyrimethamine, putrescine)
5. a 5,10-methylenetetrahydrofolate + gly + H2O <=> ser + a tetrahydrofolate
   catalysed by: serine hydroxymethyltransferase 1; GlyA (needs or is activated by PLP) (inhibited by 5,5'-dithio-bis-2-nitrobenzoate, D-ala, chloride, methylmethanethiosulfonate); SHMT; GlyA; serine hydroxymethyltransferase, cytosolic; serine hydroxymethyltransferase, mitochondrial; serine hydroxymethyltransferase (needs or is activated by a tetrahydrofolate) (inhibited by K+, PLP, glyoxylate, Ca2+, Na+); serine hydroxymethyltransferase [mitochondrion]; serine hydroxymethyltransferase (needs or is activated by PLP) (inhibited by pyridoxamine 5'-phosphate)
6. NAD+ + a tetrahydrofolate + gly <=> NADH + CO2 + a 5,10-methylenetetrahydrofolate + ammonium
   catalysed by: glycine cleavage system (GcvP, GcvT, lipoyl-GcvH-protein, Lpd); glycine decarboxylase (glycine decarboxylase P protein, AT2G35370, glycine decarboxylase L protein, glycine decarboxylase T protein); glycine decarboxylase (glycine decarboxylase P protein, AT2G35120, glycine decarboxylase L protein, glycine decarboxylase T protein); GCV (lipoamide dehydrogenase, glycine decarboxylase subunit, aminomethyltransferase)
7. a 5,10-methylenetetrahydrofolate + NADP+ <=> a 5,10-methenyltetrahydrofolate + NADPH
   catalysed by: C1-THF synthase; 5,10-methylenetetrahydrofolate dehydrogenase [multifunctional]; FolD (inhibited by NAD+); FolD (inhibited by tris, ATP, IMP, 10-formyl-tetrahydrofolate mono-L-glutamate, GTP, 2-mercaptoethanol); MtdA; FolD; methylenetetrahydrofolate dehydrogenase (inhibited by ATP)
8. ATP + a (6S)-5-formyltetrahydrofolate => a 5,10-methenyltetrahydrofolate + phosphate + ADP
   catalysed by: 5,10-methenyltetrahydrofolate synthetase (needs or is activated by ATPγS); 5-formyltetrahydrofolate cycloligase [mitochondrion]; MTHFS; Fau
9. a 5,10-methenyltetrahydrofolate + H2O <=> H+ + a 10-formyltetrahydrofolate
   catalysed by: methenyltetrahydrofolate cyclohydrolase; FolD; 5,10-methylenetetrahydrofolate dehydrogenase [multifunctional]; FchA; C1-THF synthase; FolD (inhibited by 10-formyl-tetrahydrofolate mono-L-glutamate); 5,10-methylenetetrahydrofolate dehydrogenase [multifunctional] (inhibited by 7,8-dihydrofolate monoglutamate)

Identifier: 1CMET2-PWY
